A KEGG ortholog group

The ortholog described above: chymopapain
KEGG ortholog K20738
EC: 3.4.22.6
